Ergosterol
Homo sapiens, Comparative Toxicogenomics Database, MeSH D004875

Interactions in context:
- CYP51A1 gene inhibits the reaction [Fluconazole results in decreased chemical synthesis of Ergosterol] (PMID 18694951)
- CYP51A1 gene inhibits the reaction [Itraconazole results in decreased chemical synthesis of Ergosterol] (PMID 18694951)
- CYP51A1 gene inhibits the reaction [Ketoconazole results in decreased chemical synthesis of Ergosterol] (PMID 18694951)
- CYP51A1 gene inhibits the reaction [Voriconazole results in decreased chemical synthesis of Ergosterol] (PMID 18694951)
